ACVR1
Organism: Homo sapiens
Identifier: Q04771
Protein name: Activin receptor type-1

Regulation collected from pathway and interaction resources:
BMP7 (Bone morphogenetic protein 7) activates ACVR1 [CellTalkDB, DLRP, EMBRACE, Fantom5, Guide2Pharma, HINT, HPMR, HPRD, Ramilowski2015, SIGNOR, SPIKE, STRING, Wang, connectomeDB2020, iTALK; PMID 122976748006002, 31619522, 18070108, 8006002, 12297674, 8, 11282024, 16189514]
BMPR2 (Bone morphogenetic protein receptor type-2) activates ACVR1 [HINT, Lit-BM-17, SIGNOR, SignaLink3, Wang; PMID 7791754, 7890683, 16446785, 21071413, 23331499]
BMP10 (Bone morphogenetic protein 10) activates ACVR1 [DLRP, EMBRACE, Guide2Pharma, iTALK; PMID 27252362, 30246251, 30246252, 31127068]
AMHR2 (Anti-Muellerian hormone type-2 receptor) activates ACVR1 [SIGNOR, SignaLink3, Wang; PMID 14746809, 16446785, 23331499]
SMAD6 (SMAD family member 6) activates ACVR1 [BioGRID, SignaLink3; PMID 23455153, 10564272, 23331499]
TGFBR1 (TGF-beta receptor type-1) activates ACVR1 [HINT, HPRD, SIGNOR; PMID 24658140, 15761153, 29376829]
ACVR2A (Activin receptor type-2A) activates ACVR1 [DIP, PhosphoPoint, SIGNOR, Wang; PMID 8612709, 9748228]
ACVR2B (Activin receptor type-2B) activates ACVR1 [PhosphoPoint, SignaLink3, Wang; PMID 16446785, 23331499]
BMP2 (Bone morphogenetic protein 2) activates ACVR1 [CellCall, CellTalkDB, DLRP, EMBRACE, Fantom5, Guide2Pharma, HPRD, Ramilowski2015, Wang, iTALK; PMID 8006002, 28977600]
BMP8B (Bone morphogenetic protein 8B) activates ACVR1 [DLRP, Guide2Pharma, SignaLink3, iTALK; PMID 10504300, 23331499]
GDF2 (Growth/differentiation factor 2) activates ACVR1 [CellTalkDB, Cellinker, Fantom5, Guide2Pharma, Ramilowski2015, connectomeDB2020, iTALK, talklr; PMID 19996292, 27252362]
INHA (Inhibin alpha chain) acts on ACVR1 [CellTalkDB, DLRP, EMBRACE, Fantom5, HPMR, Kirouac2010, iTALK; PMID 32196115, 29747587]
INHBA (Inhibin beta A chain) activates ACVR1 [CellTalkDB, DLRP, EMBRACE, Fantom5, HPRD, Kirouac2010, Ramilowski2015, SPIKE, Wang, connectomeDB2020, iTALK; PMID 11266516, 16189514]
SMAD7 (SMAD family member 7) activates ACVR1 [SignaLink3; PMID 10564272, 23331499]
TGFB2 (Transforming growth factor beta-2 proprotein) acts on ACVR1 [Baccin2019, CellTalkDB, EMBRACE, Fantom5, STRING, connectomeDB2020, iTALK; PMID 21102460, 32196115]
AMH (Anti-Muellerian hormone) activates ACVR1 [CellTalkDB, Fantom5, Guide2Pharma, Ramilowski2015, STRING, Wang, connectomeDB2020, iTALK; PMID 14656470]
BMP4 (Bone morphogenetic protein 4) activates ACVR1 [Baccin2019, DLRP, EMBRACE, Guide2Pharma, iTALK; PMID 20959140]
BMP6 (Bone morphogenetic protein 6) activates ACVR1 [CellCall, CellTalkDB, DLRP, EMBRACE, Fantom5, Guide2Pharma, HPMR, Ramilowski2015, Wang, connectomeDB2020, iTALK; PMID 12297674]
CDK14 (Cyclin-dependent kinase 14) acts on ACVR1 [HPRD, PhosphoPoint; PMID 15761153]
GDF1 (Embryonic growth/differentiation factor 1) acts on ACVR1 [connectomeDB2020; PMID 28955827]
GDF5 (Growth/differentiation factor 5) acts on ACVR1 [CellTalkDB, EMBRACE, Fantom5, HPRD, Ramilowski2015, connectomeDB2020, iTALK; PMID 8702914]
IGSF1 (Immunoglobulin superfamily member 1) inhibits ACVR1 [HPRD, KEGG; PMID 11266516]
IKBKB (Inhibitor of nuclear factor kappa-B kinase subunit beta) acts on ACVR1 [HPRD, PhosphoPoint; PMID 15761153]
INHBB (Inhibin beta B chain) activates ACVR1 [CellCall, CellTalkDB, DLRP, EMBRACE, Fantom5, HPRD, Kirouac2010, Ramilowski2015, Wang, connectomeDB2020, iTALK; PMID 11266516]
INHBC (Inhibin beta C chain) activates ACVR1 [CellTalkDB, DLRP, EMBRACE, Fantom5, HPRD, Ramilowski2015, Wang, iTALK; PMID 12651901]
NEK8 (Serine/threonine-protein kinase Nek8) acts on ACVR1 [HPRD, PhosphoPoint; PMID 15761153]
NUAK2 (NUAK family SNF1-like kinase 2) acts on ACVR1 [HPRD, PhosphoPoint; PMID 15761153]
PAK1 (Serine/threonine-protein kinase PAK 1) acts on ACVR1 [HPRD, PhosphoPoint; PMID 15761153]
UBA52 (Ubiquitin-ribosomal protein eL40 fusion protein) acts on ACVR1 [Fantom5, HPRD, iTALK; PMID 15761153]
Signalling regulators without a cited paper, each inhibits ACVR1: BAMBI [KEGG]
Signalling regulators without a cited paper, each acts on ACVR1: BMP15, BMP3 [DLRP, iTALK]; UHMK1 [PhosphoPoint]
Signalling regulators without a cited paper, each activates ACVR1: BMP5 [DLRP, EMBRACE, Guide2Pharma, iTALK]; BMP8A [Guide2Pharma]; INHBE [EMBRACE, STRING, Wang, iTALK]
AR (Androgen receptor) regulates transcription of ACVR1 [HTRIdb; PMID 20610535]
E2F4 (Transcription factor E2F4) regulates transcription of ACVR1 [HTRIdb; PMID 17531812]
EGR1 (Early growth response protein 1) induces transcription of ACVR1 [ExTRI, NTNU.Curated, PAZAR, DoRothEA confidence D; PMID 24047559]
FOXP3 (Forkhead box protein P3) regulates transcription of ACVR1 [HTRIdb; PMID 20554955]
ZNF263 (Zinc finger protein 263) regulates transcription of ACVR1 [ENCODE-proximal, HOCOMOCO, JASPAR, PAZAR, DoRothEA confidence C; PMID 19887448]
hsa-miR-148a targets the mRNA of ACVR1 [miRTarBase; PMID 22408438, 25271001]
hsa-miR-148b targets the mRNA of ACVR1 [miRTarBase; PMID 23227223]
hsa-miR-26a-5p targets the mRNA of ACVR1 [miRTarBase; PMID 23227223]
hsa-miR-365 targets the mRNA of ACVR1 [miRTarBase; PMID 23227223]
microRNAs without a cited paper, each targets the mRNA of ACVR1: hsa-miR-197 [miR2Disease]
Small molecules without a cited paper, each acts on ACVR1: 3062316, 3081361 [CancerDrugsDB]
Binding partners, no direction known: BMPR1A [HINT, Lit-BM-17; PMID 18436533, 33961781, 26186194]

Intercellular roles and location: cell surface, extracellular, intracellular, plasma membrane, plasma membrane transmembrane, receptor, transmembrane, transmembrane predicted
SignaLink pathways: TGF